Relations of Homo sapiens NAA11 in Comparative Toxicogenomics Database, through Pathway Commons

NAA11 is affected by FR900359 [PMID 37730182]; benzo[a]pyrene [PMID 22178795, 27901495]; bis(2-ethylhexyl) phthalate [PMID 31163220]; butanal [PMID 26079696]; cyclosporin A [PMID 20106945]; paracetamol [PMID 26690555].